Organism: Bos taurus
Type: enzyme
EC: 3.1.6.14
General function: Inorganic ion transport and metabolism

Associated metabolites:
Calcium; Heparan sulfate

Protein: N-acetylglucosamine-6-sulfatase (gene GNS, UniProt Q1LZH9, BMDBP00380)